# Module M44: response to arsenic-containing substance

Organism: Bacillus subtilis subsp. subtilis str. 168
Source: Abasy Atlas
Method: natural decomposition of the regulatory network into locally independent modules

Genes:
- arsB: arsenite resistance protein ArsB
- arsC: arsenate reductase ArsC
- arsR: arsenical resistance operon repressor
- yqcK: hypothetical protein

Enriched processes: response to arsenic-containing substance (GO:0046685, q = 1.6e-07)
